MNXR105467: Amylo-1,6-glucosidase, 4-alpha-glucanotransferase

Reaction: Phosphorylase-limit dextrin (glycogenin-1,6{4[1,4-Glc], 4[1,4-Glc]}) (MNXM12672) = Glycogenin-G7G1 (MNXM164816)
Not balanced or not checked.
Compounds:
- Phosphorylase-limit dextrin (glycogenin-1,6{4[1,4-Glc], 4[1,4-Glc]}) (MNXM12672; biggM:dxtrn)
- Glycogenin-G7G1 (MNXM164816; biggM:HC02136)
EC numbers: 2.4.1.25 (4-alpha-glucanotransferase)

The same reaction in each source database:
- BiGG r1391 (Amylo-1,6-glucosidase, 4-alpha-glucanotransferase): Glycogenin-G7G1 = Phosphorylase-limit dextrin (glycogenin-1,6{4[1,4-Glc], 4[1,4-Glc]})
